Nox NADPH Oxidases and the Endoplasmic Reticulum
Nox NADPH Oxidases and the Endoplasmic Reticulum. Francisco R.M. Laurindo, et al. Antioxid Redox Signal. 2014 Jun 10;20(17):2755-2775. PMC4026305, F1

Organization of the unfolded protein response (UPR) signaling and interplay with Nox NADPH oxidases. ER stress triggers UPR signaling from three main arms based on distinct ER transmembrane sensors: the endonuclease/kinase IRE1, the kinase PERK, and transcription factor ATF6. Each one triggers signals emerging from the cytosolic surface of ER, which integrate pathways for decreasing global protein synthesis load, improving protein folding, adjusting metabolism and amino acid sufficiency, and inducing misfolded protein degradation. Such responses can be classified as either prosurvival or proapoptotic, although both types are triggered simultaneously. Among several UPR-responsive homeostatic genes, the chaperones Grp78 (BiP), Grp94, and calreticulin are regulators, as well as operational markers, of the UPR. The most specific apoptosis pathway is the transcription factor CHOP (GADD 153). Nox4 is induced early during the UPR and is upstream to several signaling events that may induce autophagy, survival, or eventually apoptosis. Nox2 is induced through a CHOP/CAMKII pathway to mediate apoptosis. CAMKII, calcium/calmodulin-dependent protein kinase II; CHOP, CCAT/enhancer binding protein homologous protein; ER, endoplasmic reticulum; Grp, glucose-regulated protein; JNK, c-Jun N-terminal kinases; NADPH, reduced nicotinamide adenine dinucleotide phosphate. To see this illustration in color, the reader is referred to the web version of this article at www.liebertpub.com/ars

Automatic matches of the figure's words to Homo sapiens gene names (unchecked): ATF6, EIF2A, NOX4, XBP1, ATF4
